MAP3K13: pathway-derived functional interactions
Reactome functional interaction network. Organism: Homo sapiens.

MAP3K13 acts on [activation] MAP2K7.